# Benzoate degradation via CoA ligation (ec00632)

Organism: Escherichia coli K-12 MG1655
Source: ECMDB

## Reactions of these enzymes among the pathway's metabolites
1. 2 Acetyl-CoA <=> Acetoacetyl-CoA + Coenzyme A (R00238; PMID 21988831); enzyme: Acetyl-CoA acetyltransferase (atoB), Probable acetyl-CoA acetyltransferase (yqeF)
2. Water <=> Carboxylate + Phosphate (R00539); enzyme: Acylphosphatase (yccX)
3. 2-(1,2-Epoxy-1,2-dihydrophenyl)acetyl-CoA <=> 2-Oxepin-2(3H)-ylideneacetyl-CoA; enzyme: Probable enoyl-CoA hydratase paaG (paaG)

## Proteins
Acetate CoA-transferase subunit alpha (atoD, b2221, P76458); Acetate CoA-transferase subunit beta (atoA, b2222, P76459); Acetyl-CoA acetyltransferase (atoB, b2224, P76461); Acylphosphatase (yccX, b0968, P0AB65); Fumarate reductase flavoprotein subunit (frdA, b4154, P00363); Fumarate reductase iron-sulfur subunit (frdB, b4153, P0AC47); Probable 3-hydroxybutyryl-CoA dehydrogenase (paaH, b1395, P76083); Probable acetyl-CoA acetyltransferase (yqeF, b2844, Q46939); Probable enoyl-CoA hydratase paaF (paaF, b1393, P76082); Probable enoyl-CoA hydratase paaG (paaG, b1394, P77467); Succinate dehydrogenase flavoprotein subunit (sdhA, b0723, P0AC41); Succinate dehydrogenase iron-sulfur subunit (sdhB, b0724, P07014)

## Metabolites
2-(1,2-Epoxy-1,2-dihydrophenyl)acetyl-CoA; 2-Oxepin-2(3H)-ylideneacetyl-CoA; 3-Hydroxybutyryl-CoA; Acetic acid; Acetoacetyl-CoA; Acetyl-CoA; Carboxylate; Coenzyme A; Fumaric acid; Hydrogen ion; Hydroquinone; NADP; NADPH; Phosphate; Quinone; Succinic acid; Water; trans-2,3-Dehydroacyl-CoA